Ortholog: beta-lactamase class D
KEGG ortholog K17838
Symbol: oxa
EC: 3.5.2.6

[Reactions catalysed]
- Penicillin + H2O <=> Penicilloic acid (R06363)

[Pathways]
- beta-Lactam resistance (map01501)

[Functional classification]
- Enzymes > 3. Hydrolases > 3.5  Acting on carbon-nitrogen bonds, other than peptide bonds > 3.5.2  In cyclic amides > 3.5.2.6  beta-lactamase

[Genes in model organisms]
- Bacillus subtilis subsp. subtilis 168: ybxI
- Synechocystis sp. PCC 6803: blaOXA-3

[Cross-references]
- COG: COG2602
- GO: 0008800 0008658

[References]
- Poirel L et al. Diversity, epidemiology, and genetics of class D beta-lactamases. Antimicrob Agents Chemother 54:24-38 (2010) doi:10.1128/AAC.01512-08
- Walther-Rasmussen J and Hoiby N. OXA-type carbapenemases. J Antimicrob Chemother 57:373-83 (2006) doi:10.1093/jac/dki482
